rnf41 (ZFIN:ZDB-GENE-040426-2920)
Organism: Danio rerio
Type: Gene Ontology causal activity model

Annotated activities:
- rnf41 acts causally upstream of or within melanocyte differentiation [PMID 21596016]